Organism: Homo sapiens
Category: Metabolite Pathway / Drug Action

Description
Meloxicam is a non-steroidal anti-inflammatory drug (NSAID) with antipyretic and analgesic properties. Most NSAIDs, such as ibuprofen and naproxen, are non-selective prostaglandin G/H synthase (a.k.a. cyclooxygenase or COX) inhibitors that act on both prostaglandin G/H synthase 1 and 2 (COX-1 and -2). COX catalyzes the conversion of arachidonic acid to prostaglandin G2 (PGG2) and PGG2 to prostaglandin H2 (PGH2). PGH2 is the precursor to a number of prostaglandins (e.g. PGE2) involved in fever, pain, swelling and inflammation. Meloxicam antagonizes COX by binding to the upper portion of the active site, preventing its substrate, arachidonic acid, from entering the active site. Although it was previously thought that meloxicam is a non-selective COX inhibitor, it is now known that it has higher selectivity for COX-2. Selective COX-2 inhibitors are thought to have more potent anti-inflammatory and analgesic properties with decreased adverse gastric effects. The analgesic, antipyretic and anti-inflammatory effects of meloxicam occur as a result of decreased prostaglandin synthesis. The first part of this figure depicts the anti-inflammatory, analgesic and antipyretic pathway of meloxicam. The latter portion of this figure depicts meloxicam’s potential involvement in platelet aggregation. Prostaglandin synthesis varies across different tissue types. Platelets, anuclear cells derived from fragmentation from megakaryocytes, contain COX-1, but not COX-2. COX-1 activity in platelets is required for thromboxane A2 (TxA2)-mediated platelet aggregation. Platelet activation and coagulation do not normally occur in intact blood vessels. After blood vessel injury, platelets adhere to the subendothelial collagen at the site of injury. Activation of collagen receptors initiates phospholipase C (PLC)-mediated signaling cascades resulting in the release of intracellular calcium from the dense tubula system. The increase in intracellular calcium activates kinases required for morphological change, transition to procoagulant surface, secretion of granular contents, activation of glycoproteins, and the activation of phospholipase A2 (PLA2). Activation of PLA2 results in the liberation of arachidonic acid, a precursor to prostaglandin synthesis, from membrane phospholipids. The accumulation of TxA2, ADP and thrombin mediates further platelet recruitment and signal amplification. TxA2 and ADP stimulate their respective G-protein coupled receptors, thomboxane A2 receptor and P2Y purinoreceptor 12, and inhibit the production of cAMP via adenylate cyclase inhibition. This counteracts the adenylate cyclase stimulatory effects of the platelet aggregation inhibitor, PGI2, produced by neighbouring endothelial cells. Platelet adhesion, cytoskeletal remodeling, granular secretion and signal amplification are independent processes that lead to the activation of the fibrinogen receptor. Fibrinogen receptor activation exposes fibrinogen binding sites and allows platelet cross-linking and aggregation to occur. Neighbouring endothelial cells found in blood vessels express both COX-1 and COX-2. COX-2 in endothelial cells mediates the synthesis of PGI2, an effective platelet aggregation inhibitor and vasodilator, while COX-1 mediates vasoconstriction and stimulates platelet aggregation. PGI2 produced by endothelial cells encounters platelets in the blood stream and binds to the G-protein coupled prostacyclin receptor. This causes G-protein mediated activation of adenylate cyclase, which catalyzes the conversion of adenosine triphosphate (ATP) to cyclic AMP (cAMP). Four cAMP molecules then bind to the regulatory subunits of the inactive cAMP-dependent protein kinase holoenzyme causing dissociation of the regulatory subunits and leaving two active catalytic subunit monomers. The active subunits of cAMP-dependent protein kinase catalyze the phosphorylation of a number of proteins. Phosphorylation of inositol 1,4,5-trisphosphate receptor type 1 on the endoplasmic reticulum (ER) inhibits the release of calcium from the ER. This in turn inhibits the calcium-dependent events, including PLA2 activation, involved in platelet activation and aggregation. Inhibition of PLA2 decreases intracellular TxA2 and inhibits the platelet aggregation pathway. cAMP-dependent kinase also phosphorylates the actin-associated protein, vasodilator-stimulated phosphoprotein. Phosphorylation inhibits protein activity, which includes cytoskeleton reorganization and platelet activation. Meloxicam preferentially inhibits COX-2 with little activity against COX-1. COX-2 inhibition in endothelial cells decreases the production of PGI2 and the ability of these cells to inhibit platelet aggregation and stimulate vasodilation. These effects are thought to be responsible for the adverse cardiovascular effects observed with other selective COX-2 inhibitors, such as rofecoxib, which has since been withdrawn from the market.

Proteins
Cytochrome P450 4A11 (CYP4A11, Q02928); Aldo-keto reductase family 1 member C3 (AKR1C3, P42330); Leukotriene C4 synthase (LTC4S, Q16873); Glutathione peroxidase 1 (GPX1, P07203); Cytochrome P450 2U1 (CYP2U1, Q7Z449); Cytochrome P450 2E1 (CYP2E1, P05181); Cytochrome P450 2B6 (CYP2B6, P20813); Cytochrome P450 4F8 (CYP4F8, P98187); Cytochrome P450 2J2 (CYP2J2, P51589); Cytochrome P450 2C8 (CYP2C8, P10632); Prostaglandin-H2 D-isomerase (PTGDS, P41222); Thromboxane-A synthase (TBXAS1, P24557); Prostaglandin E synthase (PTGES, O14684); Carbonyl reductase [NADPH] 1 (CBR1, P16152); Cytosolic phospholipase A2 beta (PLA2G4B, P0C869); Prostacyclin synthase (PTGIS, Q16647); Bifunctional epoxide hydrolase 2 (EPHX2, P34913); Gamma-glutamyltranspeptidase 1 (GGT1, P19440); Leukotriene-B(4) omega-hydroxylase 2 (CYP4F3, Q08477); Leukotriene-B(4) omega-hydroxylase 1 (CYP4F2, P78329); Leukotriene A-4 hydrolase (LTA4H, P09960); Prostamide/prostaglandin F synthase (PRXL2B, Q8TBF2); Arachidonate 15-lipoxygenase (ALOX15, P16050); Arachidonate 12-lipoxygenase, 12S-type (ALOX12, P18054); Arachidonate 15-lipoxygenase B (ALOX15B, O15296); Prostaglandin G/H synthase 1 (PTGS1, P23219); Prostaglandin G/H synthase 2 (PTGS2, P35354); Arachidonate 5-lipoxygenase (ALOX5, P09917); Arachidonate 12-lipoxygenase, 12R-type (ALOX12B, O75342)

Metabolites
11,12,15-THETA; 11,12-DiHETrE; 11,12-Epoxyeicosatrienoic acid; 11,14,15-THETA; 11-Dehydro-thromboxane B2; 11-Epi-PGF2a; 11H-14,15-EETA; 12(R)-HETE; 12(R)-HPETE; 12(S)-HETE; 12(S)-HPETE; 12-KETE; 12-Keto-leukotriene B4; 14,15-DiHETrE; 14,15-Epoxy-5,8,11-eicosatrienoic acid; 15(S)-HETE; 15(S)-HPETE; 15-Deoxy-d-12,14-PGJ2; 15H-11,12-EETA; 16(R)-HETE; 19(S)-HETE; 2,3-Dinor-8iso prostaglandin F1α; 2,3-Dinor-8iso prostaglandin F2α; 20-Carboxy-leukotriene B4; 20-Hydroxy-leukotriene B4; 20-Hydroxyeicosatetraenoic acid; 5,6-DHET; 5,6-Epoxy-8,11,14-eicosatrienoic acid; 5,6-Epoxytetraene; 5-HETE; 5-HPETE; 5-KETE; 6-Keto-prostaglandin F1a; 6-Ketoprostaglandin E1; 8(S)-HPETE; 8,9-DiHETrE; 8,9-Epoxyeicosatrienoic acid; 8-HETE; 8-Isoprostane; Arachidonic acid; Glutathione; L-Glutamic acid; Leukotriene A4; Leukotriene B4; Leukotriene C4; Leukotriene D4; LysoPC(14:0/0:0); Meloxicam; NADP; NADPH; Oxidized glutathione; Oxygen; PC(14:0/20:4(5Z,8Z,11Z,14Z)); Prostaglandin A2; Prostaglandin B2; Prostaglandin D2; Prostaglandin E2; Prostaglandin F2a; Prostaglandin G2; Prostaglandin H2; Prostaglandin I2; Prostaglandin J2; Prostaglandin-c2; Thromboxane A2; Thromboxane B2; Water; δ-12-Prostaglandin J2

Steps
1. PC(14:0/20:4(5Z,8Z,11Z,14Z)) + Water <=> LysoPC(14:0/0:0) + Arachidonic acid; catalyst: Cytosolic phospholipase A2 beta (PLA2G4B); EC 3.1.1.4; in Cytoplasm
2. Arachidonic acid + Oxygen + NADPH => Water + NADP + 20-Hydroxyeicosatetraenoic acid; catalyst: Leukotriene-B(4) omega-hydroxylase 2 (CYP4F3); in Endoplasmic Reticulum
3. Oxygen + Arachidonic acid => 12(S)-HPETE; catalyst: Arachidonate 12-lipoxygenase, 12S-type (ALOX12); in Cytoplasm
4. 12(S)-HPETE => 12(S)-HETE; spontaneous; in Endoplasmic Reticulum
5. 12(S)-HPETE => 12-KETE; spontaneous; in Endoplasmic Reticulum
6. Oxygen + Arachidonic acid => 15(S)-HPETE; catalyst: Arachidonate 15-lipoxygenase (ALOX15); in Cytoplasm
7. 15(S)-HPETE => 5,6-Epoxytetraene; spontaneous; in Endoplasmic Reticulum
8. 5,6-Epoxytetraene => Leukotriene A4; spontaneous; in Endoplasmic Reticulum
9. Water + Leukotriene A4 => Leukotriene B4; catalyst: Leukotriene A-4 hydrolase (LTA4H); EC 3.3.2.6; in Cytoplasm
10. Oxygen + NADPH + Leukotriene B4 => Water + 20-Hydroxy-leukotriene B4 + NADP; catalyst: Leukotriene-B(4) omega-hydroxylase 1 (CYP4F2); in Endoplasmic Reticulum Membrane
11. 20-Hydroxy-leukotriene B4 => 20-Carboxy-leukotriene B4; spontaneous; in Endoplasmic Reticulum
12. Leukotriene B4 => 12-Keto-leukotriene B4; spontaneous; in Endoplasmic Reticulum Membrane
13. Leukotriene A4 + Glutathione => Leukotriene C4; catalyst: Leukotriene C4 synthase (LTC4S); EC 4.4.1.20; in Endoplasmic Reticulum Membrane
14. Water + Leukotriene C4 => Leukotriene D4 + L-Glutamic acid; catalyst: Gamma-glutamyltranspeptidase 1 (GGT1); in Cytoplasm
15. 15(S)-HPETE + 2 Glutathione => Water + Oxidized glutathione + 15(S)-HETE; catalyst: Glutathione peroxidase 1 (GPX1); EC 1.11.1.9; in Cytoplasm
16. 15(S)-HPETE + Oxygen => Water + 15H-11,12-EETA; catalyst: Cytochrome P450 2C8 (CYP2C8); EC 1.14.14.1; in Endoplasmic Reticulum Membrane
17. Oxygen + 15H-11,12-EETA => Water + 11,12,15-THETA; catalyst: Cytochrome P450 2C8 (CYP2C8); EC 1.14.14.1; in Endoplasmic Reticulum Membrane
18. 15(S)-HPETE + Oxygen => Water + 11H-14,15-EETA; catalyst: Cytochrome P450 2C8 (CYP2C8); EC 1.14.14.1; in Endoplasmic Reticulum Membrane
19. Oxygen + 11H-14,15-EETA => Water + 11,14,15-THETA; catalyst: Cytochrome P450 2C8 (CYP2C8); EC 1.14.14.1; in Endoplasmic Reticulum Membrane
20. Oxygen + Arachidonic acid => 8(S)-HPETE; catalyst: Arachidonate 15-lipoxygenase B (ALOX15B); in Cytoplasm
21. 8(S)-HPETE => 8-HETE; spontaneous; in Endoplasmic Reticulum
22. Arachidonic acid + Oxygen => Water + 20-Hydroxyeicosatetraenoic acid; catalyst: Cytochrome P450 4F8 (CYP4F8) in Endoplasmic Reticulum, Cytochrome P450 2U1 (CYP2U1), Cytochrome P450 4A11 (CYP4A11); EC 1.14.15.3; in Endoplasmic Reticulum Membrane
23. Arachidonic acid => 8-Isoprostane; spontaneous; in Endoplasmic Reticulum
24. 8-Isoprostane => 2,3-Dinor-8iso prostaglandin F1α; spontaneous; in Endoplasmic Reticulum
25. 8-Isoprostane => 2,3-Dinor-8iso prostaglandin F2α; spontaneous; in Endoplasmic Reticulum
26. Oxygen + Arachidonic acid => Water + 5,6-Epoxy-8,11,14-eicosatrienoic acid; catalyst: Cytochrome P450 2B6 (CYP2B6); EC 1.14.13.-; in Endoplasmic Reticulum Membrane
27. Water + 5,6-Epoxy-8,11,14-eicosatrienoic acid => 5,6-DHET; catalyst: Epoxide hydratase 2 (EPHX2); in Cytoplasm
28. Oxygen + Arachidonic acid => Water + 8,9-Epoxyeicosatrienoic acid; catalyst: Cytochrome P450 2B6 (CYP2B6); EC 1.14.13.-; in Endoplasmic Reticulum Membrane
29. Water + 8,9-Epoxyeicosatrienoic acid => 8,9-DiHETrE; catalyst: Epoxide hydratase 2 (EPHX2); in Cytoplasm
30. Oxygen + Arachidonic acid => Water + 5-HPETE; catalyst: Arachidonate 5-lipoxygenase (ALOX5); EC 1.13.11.34; in Cytoplasm
31. 5-HPETE + 2 Glutathione => 5-HETE + Water + Oxidized glutathione; catalyst: Glutathione peroxidase 1 (GPX1); EC 1.11.1.9; in Cytoplasm
32. 5-HETE => 5-KETE; spontaneous; in Endoplasmic Reticulum
33. Oxygen + 5-HPETE => Water + Leukotriene A4; catalyst: Arachidonate 5-lipoxygenase (ALOX5); EC 1.13.11.34; in Cytoplasm
34. Oxygen + Arachidonic acid => 19(S)-HETE + Water; catalyst: Cytochrome P450 2U1 (CYP2U1), Cytochrome P450 2J2 (CYP2J2), Cytochrome P450 2E1 (CYP2E1); in Endoplasmic Reticulum Membrane
35. Oxygen + Arachidonic acid => 12(R)-HPETE; catalyst: Arachidonate 12-lipoxygenase, 12R-type (ALOX12B); EC 1.13.11.-; in Endoplasmic Reticulum Membrane
36. 12(R)-HPETE => 12(R)-HETE; spontaneous; in Endoplasmic Reticulum
37. Oxygen + Arachidonic acid => Water + 11,12-Epoxyeicosatrienoic acid; catalyst: Cytochrome P450 2B6 (CYP2B6); EC 1.14.13.-; in Endoplasmic Reticulum Membrane
38. 11,12-Epoxyeicosatrienoic acid + Water => 11,12-DiHETrE; catalyst: Epoxide hydratase 2 (EPHX2); in Cytoplasm
39. Oxygen + Arachidonic acid => Water + 16(R)-HETE; catalyst: Cytochrome P450 2C8 (CYP2C8); EC 1.14.14.1; in Endoplasmic Reticulum Membrane
40. Oxygen + Arachidonic acid => Water + 14,15-Epoxy-5,8,11-eicosatrienoic acid; catalyst: Cytochrome P450 2B6 (CYP2B6); EC 1.14.13.-; in Endoplasmic Reticulum Membrane
41. 14,15-Epoxy-5,8,11-eicosatrienoic acid + Water => 14,15-DiHETrE; catalyst: Epoxide hydratase 2 (EPHX2); in Cytoplasm
42. 2 Oxygen + Arachidonic acid => Prostaglandin G2; catalyst: Prostaglandin G/H synthase 2 (PTGS2), Prostaglandin G/H synthase 1 (PTGS1); EC 1.14.99.1; in Endoplasmic Reticulum Membrane
43. Prostaglandin G2 => Water + Prostaglandin H2; catalyst: Prostaglandin G/H synthase 2 (PTGS2), Prostaglandin G/H synthase 1 (PTGS1); EC 1.14.99.1; in Endoplasmic Reticulum Membrane
44. Prostaglandin H2 => Thromboxane A2; catalyst: Thromboxane-A synthase (TBXAS1); EC 5.3.99.5; in Endoplasmic Reticulum Membrane
45. Thromboxane A2 => Thromboxane B2; spontaneous; in Endoplasmic Reticulum
46. Thromboxane B2 => 11-Dehydro-thromboxane B2; spontaneous; in Endoplasmic Reticulum
47. Prostaglandin H2 => Prostaglandin I2; catalyst: Prostacyclin synthase (PTGIS); EC 5.3.99.4; in Endoplasmic Reticulum Membrane
48. Prostaglandin I2 => 6-Keto-prostaglandin F1a; spontaneous; in Endoplasmic Reticulum
49. 6-Keto-prostaglandin F1a => 6-Ketoprostaglandin E1; spontaneous; in Endoplasmic Reticulum
50. Prostaglandin H2 => Prostaglandin E2; catalyst: Prostaglandin E synthase (PTGES); EC 5.3.99.3; in Endoplasmic Reticulum Membrane
51. Prostaglandin E2 + NADPH => Prostaglandin F2a + NADP; catalyst: Carbonyl reductase [NADPH] 1 (CBR1); in Cytoplasm
52. Prostaglandin E2 => Prostaglandin A2; spontaneous; in Endoplasmic Reticulum
53. Prostaglandin A2 => Prostaglandin-c2; spontaneous; in Endoplasmic Reticulum
54. Prostaglandin-c2 => Prostaglandin B2; spontaneous; in Endoplasmic Reticulum
55. Prostaglandin H2 => Prostaglandin D2; catalyst: Prostaglandin-H2 D-isomerase (PTGDS); EC 5.3.99.2; in Cytoplasm
56. Prostaglandin D2 => Prostaglandin J2; spontaneous; in Endoplasmic Reticulum
57. Prostaglandin J2 => δ-12-Prostaglandin J2; spontaneous; in Endoplasmic Reticulum
58. δ-12-Prostaglandin J2 => 15-Deoxy-d-12,14-PGJ2; spontaneous; in Endoplasmic Reticulum
59. Prostaglandin D2 + NADPH => 11-Epi-PGF2a + NADP; catalyst: Aldo-keto reductase family 1 member C3 (AKR1C3); in Cytoplasm
60. Prostaglandin H2 => Prostaglandin F2a; catalyst: Prostamide/prostaglandin F synthase (PRXL2B); EC 1.11.1.20; in Cytoplasm

Regulation
Inhibition (-): Meloxicam [Endoplasmic Reticulum]; Prostaglandin G/H synthase 2 (PTGS2) [Endoplasmic Reticulum]; Meloxicam inhibition of Prostaglandin G/H synthase 2

Linked pathways
Meloxicam inhibition of Prostaglandin G/H synthase 2

References
PMID 8181472, PMID 8473346, PMID 1380156, PMID 10492403, PMID 10860

Pathway: Meloxicam Action Pathway (SMP0000106, PW000276)